# Androsterone glucuronide
KEGG compound C11135
Also called: Androsterone 3-glucuronide

Properties
  Formula: C25H38O8
  Exact mass: 466.2567
  Mol weight: 466.56

Reactions
  Androsterone + UDP-glucuronate <=> Androsterone glucuronide + UDP (R02478, EC 2.4.1.17)

Pathways
  Steroid hormone biosynthesis (map00140)
  Metabolic pathways (map01100)

Classification
  Lipids > ST  Sterol lipids > ST02 Steroids > ST0202 C19 steroids (androgens) and derivatives
  Lipids > ST  Sterol lipids > ST05 Steroid conjugates > ST0501 Glucuronides

Cross-references
  CAS: 1852-43-3
  PubChem: 13317
  ChEBI: 28832
  LIPIDMAPS: LMST05010013
  J-GLOBAL: J448.218B
